ZSTK474
organism not stated, Comparative Toxicogenomics Database, MeSH C510150

ZSTK474 results in decreased activity of protein:
- PIK3C2B, PIK3CA, PIK3CB, PIK3CD, PIK3CG, PRKDC (PMID 20129775)

ZSTK474 affects the activity of protein:
- MTOR (PMID 20129775)
